Organism: Homo sapiens

Receptors in cell-cell communication lists:
CRLF2 (Cytokine receptor-like factor 2): listed by Kirouac 2010

Ligand: thymic stromal lymphopoietin (TSLP)